Pathway figure: Proposed biosynthesis pathway of 1
Paper: Signalling and Bioactive Metabolites from Streptomyces sp. RK44. Qing Fang, et al. Molecules. 2020 Feb;25(3):460. PMC7037778, SF1
